NR3C1-NRIP1 complex
Homo sapiens, CORUM

Transient transfection and luciferase activity assays suggested that NRIP is a ligand-dependent coactivator of steroid receptors (androgen and glucocorticoid) in distinct promoters.

Synonyms: GR-NRIP1 complex
Functions: nucleus; positive regulation of DNA-templated transcription; cellular response to glucocorticoid stimulus
Drugs: Using luciferase reporter gene experiments in HEK293 cells and C33A cells, it was shown that dexamethasone increases the activity of the NR3C1-NRIP1 complex (PMID: 15784617).
Cell line: HEK293 cells
Purification: coimmunoprecipitation
Reference: PMID 15784617

Subunits (2):
- NR3C1 (nuclear receptor subfamily 3 group C member 1): Glucocorticoid receptor
- NRIP1 (nuclear receptor interacting protein 1): Nuclear receptor-interacting protein 1
